A compound

## Properties
  Formula: C15H10O3
  Exact mass: 238.0630
  Mol weight: 238.24

## Reactions
  S-Adenosyl-L-methionine + this compound <=> S-Adenosyl-L-homocysteine + 3'-Methoxyflavone (R10824, EC 2.1.1.42)

This compound is 3'-Hydroxyflavone.
KEGG compound C20871

## Comment
  Generic compound in reaction hierarchy

## Cross-references
  PubChem: 254741337
  PDB-CCD: 20B[PDBj]
